ZNF546: pathway-derived functional interactions
Reactome functional interaction network. Organism: Homo sapiens.

ZNF546 is acted on by [expression control] REST.